MNXR175588: N-acetyl-D-mannosamine dehydrogenase

Reaction: NADH + CPD-154 = CPD-1109 + NAD(+)
Not balanced or not checked.
EC numbers: 1.1.1.233 (N-acylmannosamine 1-dehydrogenase)

The same reaction in each source database:
- ModelSEED rxn20232 (N-acetyl-D-mannosamine dehydrogenase; N-ACYLMANNOSAMINE-1-DEHYDROGENASE-RXN.c; N-acyl-D-mannosamine dehydrogenase; N-acyl-D-mannosamine:NAD+ 1-oxidoreductase; N-acylmannosamine 1-dehydrogenase; N-acylmannosamine dehydrogenase): NAD + CPD-1109 = NADH + H+ + CPD-154
